Reaction: D-cellotriose [side 1] = D-cellotriose [side 2]
Mass and charge balanced. Transport between compartments.
Compounds:
- D-cellotriose (MNXM5664; chebi:3528), C18H32O16, charge 0, SMILES OC[C@H]1O[C@@H](O[C@H]2[C@H](O)[C@@H](O)[C@H](O[C@H]3[C@H](O)[C@@H](O)C(O)O[C@@H]3CO)O[C@@H]2CO)[C@H](O)[C@@H](O)[C@@H]1O

The same reaction in each source database:
- ModelSEED: Cellotriose [outside] = Cellotriose [inside]

Names: TRANS-RXNAVI-26433.ce.brachyexp.CELLOTRIOSE_CELLOTRIOSE

Source identifiers: ModelSEED rxn29378
MetaNetX MNXR178714
